Organism: Homo sapiens
Source: DisGeNet, disease

Members (3):
CSNK1D, PER2, PER3

Category: Advanced Sleep-Phase Syndrome, Familial